Regulon: HcpR regulon
Organism: Bacteroides coprophilus DSM 18228
Source: RegPrecise 3
Regulator type: Transcription factor
Regulation mode: activator
Size: 3 genes in 3 operons
Method: comparative genomics reconstruction; positions are relative to the first gene's start codon
Biological process: Nitrosative stress response
Effector: Nitric oxide
Regulator family: CRP
Regulator locus tag: BACCOPRO_00665
Regulog: HcpR - Bacteroidaceae

Regulated operons:
Operon hcpR
  Site: CTGTAACTTATGTGACAC at -45 (score 5.3)
  hcpR (BACCOPRO_00665): Hcp transcriptional regulator HcpR, Crp family
Operon hcp
  Site: GTGTCACATAAGTTACAG at -87 (score 5.3)
  hcp (BACCOPRO_00666): Hydroxylamine reductase (EC 1.7.-.-)
Operon dnrN
  Site: ATGTAACCTATGTGACAA at -72 (score 5.8)
  dnrN (BACCOPRO_02571): Nitric oxide-dependent regulator DnrN or NorA
